# STE7 family
Organism: Homo sapiens
Source: scConnect, family

Members (7):
1. MAP2K1, MAP2K2, MAP2K3, MAP2K4, MAP2K5, MAP2K6, MAP2K7